Complex: Positive transcription elongation factor B, CDK9-cyclinT2a complex
Organism: Mus musculus
Complex Portal accession: CPX-323
Also called: TAK complex; Tat-associated kinase complex; P-TEFb complex
Assembly: Heterodimer

A serine kinase complex that phosphorylates elongation pausing factors (e.g. DSIF - DRB sensitivity-inducing factor and NELF - negative elongation factor) and Ser- 2 and Ser-5 of RNA polymerase II (RNA Pol II), thus positively regulating productive mRNA elongation through the gene body after promoter-proximal pausing of RNA Pol II. Involved in cotranscriptional histone modification, mRNA processing mRNA export and myocyte differentiation.

Properties: Although expression P-TEFb complex is ubiquitous, the expression of isoforms of cyclin-T2a are partially cell type specific.

Gene Ontology: RNA polymerase II carboxy-terminal domain kinase activity (GO:0008353); RNA polymerase II-specific DNA-binding transcription factor binding (GO:0061629); positive regulation of transcription elongation from RNA polymerase II promoter (GO:0032968); snRNA binding (GO:0017069); positive transcription elongation factor complex b (GO:0008024); nucleus (GO:0005634); cyclin-dependent protein serine/threonine kinase activity (GO:0004693)

Components:
Ccnt2 (Cyclin-T2, UniProt Q7TQK0-2), 1 copy
Cdk9 (Cyclin-dependent kinase 9, UniProt Q99J95), 1 copy

Antagonists: 7SK snRNA (RNAcentral:URS00000C059D)
EC: 2.7.11.23, 2.7.11.22
Rhea reactions: RHEA:10216, RHEA:17989, RHEA:46608
Evidence: biological system reconstruction evidence based on orthology evidence used in manual assertion (ECO:0005544)
References: PMID 10733565, PMID 24050178, PMID 18513937, PMID 12494448, PMID 9499409, PMID 10866664, PMID 16109376